MNXR160106: O antigen group O:7 flippase

Reaction: Cytoplasmic O antigen group O:7 repeat unit on undecaprenyl diphosphate carrier (MNXM1094392) [side 1] = Cytoplasmic O antigen group O:7 repeat unit on undecaprenyl diphosphate carrier (MNXM1094392) [side 2]
Mass and charge balanced. Transport between compartments.

The same reaction in each source database:
- BiGG OA7F (O antigen group O:7 flippase): Cytoplasmic O antigen group O:7 repeat unit on undecaprenyl diphosphate carrier [periplasm] = Cytoplasmic O antigen group O:7 repeat unit on undecaprenyl diphosphate carrier [cytosol]
